MNXR96394: C180 transport into the mitochondria

Reaction: O-octadecanoyl-(R)-carnitine [side 1] = O-octadecanoyl-(R)-carnitine [side 2]
Mass and charge balanced. Transport between compartments.
Compounds:
- O-octadecanoyl-(R)-carnitine (MNXM1104916; chebi:84644), C25H49NO4, charge 0, SMILES CCCCCCCCCCCCCCCCCC(=O)O[C@H](CC(=O)[O-])C[N+](C)(C)C

The same reaction in each source database:
- BiGG C180CRNt (C180 transport into the mitochondria): Stearoylcarnitine [mitochondrion] = Stearoylcarnitine [cytosol]
- BiGG EX_stcrn_e (Exchange of O-Octadecanoyl-R-Carnitine): Stearoylcarnitine [model boundary] = Stearoylcarnitine [extracellular]
- BiGG STCRNtr (Transport of O-Octadecanoyl-R-Carnitine): Stearoylcarnitine [cytosol] = Stearoylcarnitine [extracellular]
- VMH C180CRNt: stearoylcarnitine [cytosol] => stearoylcarnitine [mitochondrion]
- VMH STCRNtr: stearoylcarnitine [extracellular] => stearoylcarnitine [cytosol]
